PIP4K2B (Homo sapiens): relations recorded in Comparative Toxicogenomics Database

PIP4K2B is affected by 17beta-hydroxy-17-methylestra-4,9,11-trien-3-one [PMID 17010675]; 4,4'-sulfonyldiphenol [PMID 34186270]; 5-aza-2'-deoxycytidine [PMID 19194470]; FR900359 [PMID 37730182]; N(alpha)-methyl-L-tryptophan [PMID 31054353]; antimycin A [PMID 33512557]; arsenite(3-) [PMID 23974009]; azoxystrobin [PMID 33512557]; benzo[a]pyrene [PMID 19770486, 26238291, 27901495]; bisphenol A [PMID 34186270]; butanal [PMID 26079696]; caffeine [PMID 35688186]; cisplatin [PMID 27392435]; crocidolite asbestos [PMID 29523930]; cyclosporin A [PMID 19770486, 25562108]; deguelin [PMID 33512557]; doxorubicin [PMID 29803840]; entinostat [PMID 27188386]; fenpyroximate [PMID 33512557]; hydrogen peroxide [PMID 21179406]; ivermectin [PMID 32959892]; perfluorooctanoic acid [PMID 37738295]; rotenone [PMID 33512557]; sodium arsenite [PMID 30528433]; sodium dodecyl sulfate [PMID 31734321].
PIP4K2B is affected by tebufenpyrad [PMID 33512557]; torcetrapib [PMID 23228038]; uranium atom [PMID 15672453]; valproic acid [PMID 25979313].